2-tert-butylhydroquinone
Rattus norvegicus, Comparative Toxicogenomics Database, MeSH C018855

2-tert-butylhydroquinone results in increased expression of mRNA:
- Ephx1, Gsta5, Nqo1, Ugt1a1 (PMID 20650352)
- Gclc, Gclm, Gss (PMID 10978506)
- Gpx4, Nfe2l2 (PMID 37393915)
- Abcc2 (PMID 11264000)
- Gsta2 (PMID 12242683)
- Hmox1 (PMID 17676812)
- Il10 (PMID 32565124)
- UGT1A6 (PMID 12948865)

2-tert-butylhydroquinone results in increased expression of protein:
- Keap1, Mfn2, Sqstm1 (PMID 31726083)
- Gpx1, Nqo1 (PMID 28583816)
- Gpx4 (PMID 37393915)
- Gsta2 (PMID 15155840)
- Gstp1 (PMID 12680784)
- Hmox1 (PMID 16524372)
- Nfe2l2 (PMID 17676812)

2-tert-butylhydroquinone results in decreased expression of protein:
- Hes1, Notch1 (PMID 29663635)

2-tert-butylhydroquinone results in increased activity of protein:
- Nfe2l2 (PMID 18852027)
- Nqo1 (PMID 16600132)

2-tert-butylhydroquinone affects the localization of protein:
- Nfe2l2 (PMID 17676812)

Interactions in context:
- AHR protein promotes the reaction [2-tert-butylhydroquinone results in increased expression of UGT1A6 mRNA] (PMID 12948865)
- 2-tert-butylhydroquinone inhibits the reaction [thallium nitrate results in decreased expression of ATP5F1A protein] (PMID 31726083)
- 2-tert-butylhydroquinone inhibits the reaction [Cisplatin results in increased expression of BAX mRNA] (PMID 32565124)
- 2-tert-butylhydroquinone inhibits the reaction [ferrous sulfate results in increased expression of BAX protein] (PMID 28583816)
- 2-tert-butylhydroquinone inhibits the reaction [Matrines results in increased expression of BAX protein] (PMID 37075934)
- 2-tert-butylhydroquinone inhibits the reaction [Cisplatin results in decreased expression of BCL2 mRNA] (PMID 32565124)
- 2-tert-butylhydroquinone inhibits the reaction [ferrous sulfate results in decreased expression of BCL2 protein] (PMID 28583816)
- 2-tert-butylhydroquinone inhibits the reaction [Matrines results in decreased expression of BCL2 protein] (PMID 37075934)
- 2-tert-butylhydroquinone inhibits the reaction [Cisplatin results in increased cleavage of CASP3 protein] (PMID 32565124)
- 2-tert-butylhydroquinone inhibits the reaction [Cisplatin results in increased expression of CASP3 mRNA] (PMID 32565124)
- 2-tert-butylhydroquinone inhibits the reaction [ferrous sulfate results in increased cleavage of CASP3 protein] (PMID 28583816)
- 2-tert-butylhydroquinone inhibits the reaction [Cisplatin results in decreased activity of CAT protein] (PMID 32565124)
- 2-tert-butylhydroquinone inhibits the reaction [Cisplatin results in decreased expression of CAT mRNA] (PMID 32565124)
- 2-tert-butylhydroquinone inhibits the reaction [Sodium Chloride, Dietary results in increased expression of CYBB protein] (PMID 28844481)
- 2-tert-butylhydroquinone inhibits the reaction [Cisplatin results in decreased expression of CYP11A1 mRNA] (PMID 32565124)
- 2-tert-butylhydroquinone inhibits the reaction [Cisplatin results in decreased expression of CYP11A1 protein] (PMID 32565124)
- 2-tert-butylhydroquinone promotes the reaction [FGF1 protein results in increased abundance of and results in increased secretion of Glutathione] (PMID 16524372)
- FGF1 protein promotes the reaction [2-tert-butylhydroquinone results in increased expression of HMOX1 protein] (PMID 16524372)
- 2-tert-butylhydroquinone inhibits the reaction [Sodium Chloride, Dietary results in increased expression of FOS protein] (PMID 28844481)
- 2-tert-butylhydroquinone inhibits the reaction [Cisplatin results in decreased expression of FSHB protein] (PMID 32565124)
- 2-tert-butylhydroquinone inhibits the reaction [Streptozocin results in decreased expression of G6PD mRNA] (PMID 35478295)
- 2-tert-butylhydroquinone inhibits the reaction [Streptozocin results in decreased expression of G6PD protein] (PMID 35478295)
- 2-tert-butylhydroquinone inhibits the reaction [Cisplatin results in decreased expression of GPX1 mRNA] (PMID 32565124)
- 2-tert-butylhydroquinone inhibits the reaction [ferrous sulfate results in increased expression of GPX1 protein] (PMID 28583816)
- 2-tert-butylhydroquinone inhibits the reaction [Emodin results in decreased expression of GPX4 mRNA] (PMID 37393915)
- 2-tert-butylhydroquinone inhibits the reaction [Emodin results in decreased expression of GPX4 protein] (PMID 37393915)
- 2-tert-butylhydroquinone inhibits the reaction [Cisplatin results in decreased activity of GSR protein] (PMID 32565124)
- 2-(2-amino-3-methoxyphenyl)-4H-1-benzopyran-4-one promotes the reaction [2-tert-butylhydroquinone results in increased expression of GSTA2 mRNA] (PMID 12242683)
- 2-(4-morpholinyl)-8-phenyl-4H-1-benzopyran-4-one inhibits the reaction [2-tert-butylhydroquinone results in increased expression of GSTA2] (PMID 15357004)
- 2-tert-butylhydroquinone inhibits the reaction [oltipraz results in increased expression of GSTA2 mRNA] (PMID 15870285)
- 2-tert-butylhydroquinone results in increased expression of and results in increased activity of GSTA2 protein (PMID 7587946)
- Dexamethasone promotes the reaction [2-tert-butylhydroquinone results in increased expression of and results in increased activity of GSTA2 protein] (PMID 7587946)
- Dexamethasone promotes the reaction [2-tert-butylhydroquinone results in increased expression of GSTA2 mRNA] (PMID 7587946)
- N-acetylsphingosine inhibits the reaction [2-tert-butylhydroquinone results in increased expression of GSTA2 protein] (PMID 15155840, 15319326)
- [S-Nitroso-N-Acetylpenicillamine co-treated with 2-tert-butylhydroquinone] results in increased expression of GSTA2 (PMID 15357004)
- 2-tert-butylhydroquinone inhibits the reaction [ferrous sulfate results in increased expression of H2AX protein] (PMID 28583816)
- 2-tert-butylhydroquinone inhibits the reaction [decamethrin results in increased expression of HMOX1 mRNA] (PMID 17676812)
- 2-tert-butylhydroquinone inhibits the reaction [decamethrin results in increased expression of HMOX1 protein] (PMID 17676812)
- 2-tert-butylhydroquinone inhibits the reaction [Emodin results in decreased expression of HMOX1 mRNA] (PMID 37393915)
- 2-tert-butylhydroquinone inhibits the reaction [Emodin results in decreased expression of HMOX1 protein] (PMID 37393915)
- 2-tert-butylhydroquinone inhibits the reaction [ferrous sulfate results in increased expression of HMOX1 protein] (PMID 28583816)
- 2-tert-butylhydroquinone inhibits the reaction [Matrines results in decreased expression of HMOX1 mRNA] (PMID 37075934)
- 2-tert-butylhydroquinone inhibits the reaction [Matrines results in decreased expression of HMOX1 protein] (PMID 37075934)
- 2-tert-butylhydroquinone promotes the reaction [[lead acetate results in increased abundance of Lead] which results in increased expression of HMOX1 protein] (PMID 30476502)
- [2-tert-butylhydroquinone promotes the reaction [[NFE2L2 protein binds to HMOX1 promoter] which results in increased expression of HMOX1 mRNA]] which results in decreased susceptibility to Magnesium Chloride (PMID 21107535, 21107535)
- 2-tert-butylhydroquinone promotes the reaction [thallium nitrate results in increased expression of HMOX1 protein] (PMID 31726083)
- NFE2L2 gene mutant form inhibits the reaction [2-tert-butylhydroquinone results in increased expression of HMOX1 protein] (PMID 27012417)
- 2-tert-butylhydroquinone inhibits the reaction [Cisplatin results in decreased expression of HSD17B3 mRNA] (PMID 32565124)
- 2-tert-butylhydroquinone inhibits the reaction [Cisplatin results in decreased expression of HSD3B1 mRNA] (PMID 32565124)
- 2-tert-butylhydroquinone inhibits the reaction [Sodium Chloride, Dietary results in increased expression of IKBKB protein modified form] (PMID 28844481)
- 2-tert-butylhydroquinone inhibits the reaction [Cisplatin results in decreased expression of IL10 mRNA] (PMID 32565124)
- 2-tert-butylhydroquinone inhibits the reaction [ferrous sulfate results in increased expression of IL1B protein] (PMID 28583816)
- 2-tert-butylhydroquinone inhibits the reaction [Sodium Chloride, Dietary results in increased expression of and results in increased secretion of IL1B protein] (PMID 28844481)
- 2-tert-butylhydroquinone inhibits the reaction [Sodium Chloride, Dietary results in increased expression of and results in increased secretion of IL6 protein] (PMID 28844481)
- 2-tert-butylhydroquinone promotes the reaction [thallium nitrate results in decreased expression of KEAP1 protein] (PMID 31726083)
- 2-tert-butylhydroquinone inhibits the reaction [Cisplatin results in decreased expression of LHB protein] (PMID 32565124)
- 2-tert-butylhydroquinone inhibits the reaction [thallium nitrate results in decreased expression of MFN2 protein] (PMID 31726083)
- 2-tert-butylhydroquinone affects the localization of and results in increased activity of NFE2L2 protein (PMID 15870285)
- 2-tert-butylhydroquinone inhibits the reaction [Cisplatin results in decreased expression of NFE2L2 mRNA] (PMID 32565124)
- 2-tert-butylhydroquinone inhibits the reaction [Emodin results in decreased expression of and results in decreased localization of NFE2L2 protein] (PMID 37393915)
- 2-tert-butylhydroquinone inhibits the reaction [Emodin results in decreased expression of NFE2L2 mRNA] (PMID 37393915)
- 2-tert-butylhydroquinone inhibits the reaction [ferrous sulfate results in increased expression of NFE2L2 mRNA] (PMID 28583816)
- 2-tert-butylhydroquinone inhibits the reaction [ferrous sulfate results in increased expression of NFE2L2 protein] (PMID 28583816)
- 2-tert-butylhydroquinone inhibits the reaction [Matrines results in decreased expression of NFE2L2 protein] (PMID 37075934)
- 2-tert-butylhydroquinone inhibits the reaction [Sodium Chloride, Dietary results in decreased expression of NFE2L2 protein] (PMID 28844481)
- 2-tert-butylhydroquinone inhibits the reaction [Streptozocin results in decreased expression of NFE2L2 mRNA] (PMID 35478295)
- 2-tert-butylhydroquinone inhibits the reaction [Streptozocin results in decreased expression of NFE2L2 protein] (PMID 35478295)
- 2-tert-butylhydroquinone promotes the reaction [[lead acetate results in increased abundance of Lead] which results in increased expression of NFE2L2 protein] (PMID 30476502)
- 2-tert-butylhydroquinone results in increased expression of and results in increased localization of NFE2L2 protein (PMID 37393915)
- decamethrin inhibits the reaction [2-tert-butylhydroquinone results in increased expression of NFE2L2 protein] (PMID 17676812)
- N-acetylsphingosine inhibits the reaction [2-tert-butylhydroquinone results in increased localization of NFE2L2 protein] (PMID 15319326)
- [thallium nitrate co-treated with 2-tert-butylhydroquinone] results in increased expression of NFE2L2 protein (PMID 31726083)
- 2-tert-butylhydroquinone inhibits the reaction [ferrous sulfate results in increased phosphorylation of NFKBIA protein] (PMID 28583816)
- 2-tert-butylhydroquinone inhibits the reaction [Emodin results in decreased expression of NQO1 mRNA] (PMID 37393915)
- 2-tert-butylhydroquinone inhibits the reaction [Emodin results in decreased expression of NQO1 protein] (PMID 37393915)
- 2-tert-butylhydroquinone inhibits the reaction [ferrous sulfate results in increased expression of NQO1 protein] (PMID 28583816)
- 2-tert-butylhydroquinone inhibits the reaction [Matrines results in decreased expression of NQO1 mRNA] (PMID 37075934)
- 2-tert-butylhydroquinone inhibits the reaction [Matrines results in decreased expression of NQO1 protein] (PMID 37075934)
- 2-tert-butylhydroquinone promotes the reaction [[lead acetate results in increased abundance of Lead] which results in increased expression of NQO1 protein] (PMID 30476502)
- 2-tert-butylhydroquinone results in increased expression of and results in increased activity of NQO1 protein (PMID 7587946)
- Dexamethasone inhibits the reaction [2-tert-butylhydroquinone results in increased expression of and results in increased activity of NQO1 protein] (PMID 7587946)
- Dexamethasone inhibits the reaction [2-tert-butylhydroquinone results in increased expression of NQO1 mRNA] (PMID 7587946)
- [thallium nitrate co-treated with 2-tert-butylhydroquinone] results in increased expression of NQO1 protein (PMID 31726083)
- 2-tert-butylhydroquinone inhibits the reaction [Cisplatin results in decreased expression of PCNA protein] (PMID 32565124)
- 2-tert-butylhydroquinone inhibits the reaction [Emodin results in increased expression of PTGS2 mRNA] (PMID 37393915)
- 2-tert-butylhydroquinone inhibits the reaction [ferrous sulfate results in increased expression of PTGS2 protein] (PMID 28583816)
- 2-tert-butylhydroquinone inhibits the reaction [Cisplatin results in increased expression of RELA mRNA] (PMID 32565124)
- 2-tert-butylhydroquinone inhibits the reaction [ferrous sulfate affects the localization of RELA protein] (PMID 28583816)
- 2-tert-butylhydroquinone inhibits the reaction [Sodium Chloride, Dietary results in increased activity of RELA protein] (PMID 28844481)
- 2-tert-butylhydroquinone inhibits the reaction [Cisplatin results in decreased expression of SOD1 mRNA] (PMID 32565124)
- 2-tert-butylhydroquinone inhibits the reaction [Sodium Chloride, Dietary results in decreased expression of SOD1 protein] (PMID 28844481)
- [thallium nitrate co-treated with 2-tert-butylhydroquinone] results in increased expression of SQSTM1 protein (PMID 31726083)
- 2-tert-butylhydroquinone inhibits the reaction [Cisplatin results in decreased expression of STAR mRNA] (PMID 32565124)
- 2-tert-butylhydroquinone inhibits the reaction [Cisplatin results in decreased expression of STAR protein] (PMID 32565124)
- 2-tert-butylhydroquinone inhibits the reaction [Cisplatin results in increased expression of TNF mRNA] (PMID 32565124)
- 2-tert-butylhydroquinone inhibits the reaction [ferrous sulfate results in increased expression of TNF protein] (PMID 28583816)
- 2-tert-butylhydroquinone inhibits the reaction [Emodin results in increased expression of TP53 protein] (PMID 37393915)

Effects on cell and tissue processes:
- 2-tert-butylhydroquinone inhibits the reaction [ferrous sulfate results in increased apoptotic process], in PC12 Cells (PMID 28583816)
- 2-tert-butylhydroquinone inhibits the reaction [Matrines results in increased apoptotic process], in Kidney Tubules, Proximal, Epithelial Cells, Cell Line (PMID 37075934)
- 2-tert-butylhydroquinone inhibits the reaction [Cisplatin results in decreased cell population proliferation], in Seminiferous Tubules, Germ Cells (PMID 32565124)
- 2-tert-butylhydroquinone inhibits the reaction [Cisplatin results in decreased cell population proliferation], in Leydig Cells (PMID 32565124)
- 2-tert-butylhydroquinone inhibits the reaction [Emodin results in decreased cell redox homeostasis], in Kidney, Epithelial Cells, Cell Line (PMID 37393915)
- 2-tert-butylhydroquinone results in increased cell redox homeostasis, in Kidney, Epithelial Cells, Cell Line (PMID 37393915)
- 2-tert-butylhydroquinone inhibits the reaction [Matrines results in decreased cellular metabolic process], in Kidney Tubules, Proximal, Epithelial Cells, Cell Line (PMID 37075934)
- 2-tert-butylhydroquinone inhibits the reaction [thallium nitrate results in decreased cellular metabolic process], in Embryo, Mammalian, Hippocampus, Neurons, Cells, Cultured (PMID 31726083)
- 2-tert-butylhydroquinone inhibits the reaction [ferrous sulfate results in increased cellular response to DNA damage stimulus], in PC12 Cells (PMID 28583816)
- 2-tert-butylhydroquinone inhibits the reaction [[Matrines results in increased detection of oxidative stress] which results in increased abundance of Malondialdehyde], in Kidney Tubules, Proximal, Epithelial Cells, Cell Line (PMID 37075934)
- 2-tert-butylhydroquinone inhibits the reaction [[Matrines results in increased detection of oxidative stress] which results in increased abundance of Reactive Oxygen Species], in Kidney Tubules, Proximal, Epithelial Cells, Cell Line, Intracellular Space (PMID 37075934)
- 2-tert-butylhydroquinone inhibits the reaction [[Cisplatin affects glutathione metabolic process] which results in decreased abundance of Glutathione], in Testis (PMID 32565124)
- 2-tert-butylhydroquinone inhibits the reaction [[Cisplatin affects glutathione metabolic process] which results in decreased abundance of Glutathione], in Epididymis (PMID 32565124)
- 2-tert-butylhydroquinone inhibits the reaction [Cisplatin results in decreased glutathione peroxidase activity], in Testis (PMID 32565124)
- 2-tert-butylhydroquinone inhibits the reaction [Cisplatin results in decreased glutathione peroxidase activity], in Epididymis (PMID 32565124)
- 2-tert-butylhydroquinone inhibits the reaction [[Cisplatin affects hydrogen peroxide metabolic process] which results in increased abundance of Hydrogen Peroxide], in Testis (PMID 32565124)
- 2-tert-butylhydroquinone inhibits the reaction [[Cisplatin affects hydrogen peroxide metabolic process] which results in increased abundance of Hydrogen Peroxide], in Epididymis (PMID 32565124)
- 2-tert-butylhydroquinone inhibits the reaction [Cisplatin results in increased inflammatory response], in Testis (PMID 32565124)
- 2-tert-butylhydroquinone inhibits the reaction [Emodin results in increased iron import into cell], in Kidney, Epithelial Cells, Cell Line (PMID 37393915)
- 2-tert-butylhydroquinone inhibits the reaction [[Cisplatin affects lipid catabolic process] which results in increased abundance of Thiobarbituric Acid Reactive Substances], in Testis (PMID 32565124)
- 2-tert-butylhydroquinone inhibits the reaction [[Cisplatin affects lipid catabolic process] which results in increased abundance of Thiobarbituric Acid Reactive Substances], in Epididymis (PMID 32565124)
- 2-tert-butylhydroquinone inhibits the reaction [ferrous sulfate results in increased lipid catabolic process], in PC12 Cells (PMID 28583816)
- 2-tert-butylhydroquinone inhibits the reaction [Matrines results in increased membrane depolarization], in Kidney Tubules, Proximal, Epithelial Cells, Cell Line, Mitochondria (PMID 37075934)
- 2-tert-butylhydroquinone inhibits the reaction [thallium nitrate results in decreased mitochondrion organization], in Embryo, Mammalian, Hippocampus, Neurons, Cells, Cultured, Mitochondria (PMID 31726083)
- 2-tert-butylhydroquinone inhibits the reaction [Emodin results in increased negative regulation of mitochondrial membrane potential], in Kidney, Epithelial Cells, Cell Line (PMID 37393915)
- 2-tert-butylhydroquinone inhibits the reaction [Emodin results in increased positive regulation of cellular response to oxidative stress], in Kidney, Epithelial Cells, Cell Line (PMID 37393915)
- 2-tert-butylhydroquinone inhibits the reaction [Sodium Chloride, Dietary results in increased positive regulation of heart rate], in Heart (PMID 28844481)
- 2-tert-butylhydroquinone inhibits the reaction [Emodin results in increased positive regulation of lipid catabolic process], in Kidney, Epithelial Cells, Cell Line (PMID 37393915)
- 2-tert-butylhydroquinone inhibits the reaction [Sodium Chloride, Dietary results in increased positive regulation of NF-kappaB transcription factor activity], in Paraventricular Hypothalamic Nucleus (PMID 28844481)
- 2-tert-butylhydroquinone inhibits the reaction [Sodium Chloride, Dietary results in increased positive regulation of norepinephrine secretion], in Plasma (PMID 28844481)
- 2-tert-butylhydroquinone inhibits the reaction [Emodin results in increased positive regulation of reactive oxygen species biosynthetic process], in Kidney, Epithelial Cells, Cell Line (PMID 37393915)
- 2-tert-butylhydroquinone inhibits the reaction [Sodium Chloride, Dietary results in increased positive regulation of reactive oxygen species biosynthetic process], in Paraventricular Hypothalamic Nucleus (PMID 28844481)
- 2-tert-butylhydroquinone inhibits the reaction [ferrous sulfate results in increased reactive oxygen species biosynthetic process], in PC12 Cells (PMID 28583816)
- 2-tert-butylhydroquinone inhibits the reaction [[lead acetate results in increased abundance of Lead] which results in increased reactive oxygen species biosynthetic process], in Cerebral Cortex, Microglia, Cells, Cultured, Intracellular Space (PMID 30476502)
- 2-tert-butylhydroquinone inhibits the reaction [[thallium nitrate results in increased reactive oxygen species biosynthetic process] which results in increased abundance of Reactive Oxygen Species], in Embryo, Mammalian, Hippocampus, Neurons, Cells, Cultured (PMID 31726083)
- 2-tert-butylhydroquinone inhibits the reaction [Cisplatin affects spermatogenesis], in Testis, Spermatozoa (PMID 32565124)
- 2-tert-butylhydroquinone inhibits the reaction [Cisplatin results in decreased sperm motility], in Testis, Germ Cells (PMID 32565124)
- 2-tert-butylhydroquinone inhibits the reaction [Cisplatin results in decreased superoxide dismutase activity], in Testis (PMID 32565124)
- 2-tert-butylhydroquinone inhibits the reaction [Cisplatin results in decreased superoxide dismutase activity], in Epididymis (PMID 32565124)
- 2-tert-butylhydroquinone inhibits the reaction [Emodin results in decreased superoxide dismutase activity], in Kidney, Epithelial Cells, Cell Line (PMID 37393915)
- 2-tert-butylhydroquinone inhibits the reaction [Matrines results in decreased superoxide dismutase activity], in Kidney Tubules, Proximal, Epithelial Cells, Cell Line (PMID 37075934)
- 2-tert-butylhydroquinone results in increased superoxide dismutase activity, in Kidney, Epithelial Cells, Cell Line (PMID 37393915)
- 2-tert-butylhydroquinone inhibits the reaction [[Cisplatin affects testosterone biosynthetic process] which results in decreased abundance of Testosterone], in Body Regions (PMID 32565124)
